alpha-N-Dichloroacetyl-p-aminophenylserinol
KEGG compound C22323
Also called: N-[(1R,2R)-1-(4-Aminophenyl)-1,3-dihydroxypropan-2-yl]-2,2-dichloroacetamide

Properties:
* Formula: C11H14Cl2N2O3
* Exact mass: 292.0381
* Mol weight: 293.14

Reactions:
* alpha-N-Dichloroacetyl-p-aminophenylserinol + Reduced acceptor + 2 Oxygen <=> Chloramphenicol + Acceptor + 2 H2O (R12674, EC 1.14.99.67)

Cross-references:
* PubChem: 497619683
* PDB-CCD: CLK[PDBj]
